Enzyme: GCN2
Species: Arabidopsis thaliana
Database: iPTMnet
Note: the organism is that of the substrates

Substrates (phosphorylation sites) (2):
- EIF2A: S56 (UniProt); PMID 22672016
- AT2G40290 (Eukaryotic translation initiation factor 2 subunit 1): S56 (UniProt); PMID 22672016
